# The Thiol-activated Cholesterol-dependent Cytolysin (CDC) Family (TC 1.C.12)

Transporter Classification Database family. Class 1: Channels/Pores; subclass 1.C: Pore-Forming Toxins (Proteins and Peptides). Superfamily: MACPF Superfamily. 24 transport systems.

1.C.12.1.1  Perfringolysin O, PFO. In the formation of the pore forming toxin, the elongated toxin monomer binds stably to the membrane in an "end-on" orientation, with its long axis approximately perpendicular to the plane of the membrane bilayer (Ramachandran et al. 2005). This orientation is largely retained, even after monomers associate to form an oligomeric prepore complex. The domain 3 (D3) polypeptide segments that ultimately form transmembrane beta-hairpins remain far above the membrane surface in both the membrane-bound monomer and prepore oligomer. Upon pore formation, these segments enter the bilayer, whereas D1 moves to a position that is substantially closer to the membrane. Therefore, the extended D2 beta-structure that connects D1 to membrane-bound D4 appears to bend or otherwise reconfigure during the prepore-to-pore transition of the perfringolysin O oligomer (Ramachandran et al. 2005). The prepore to pore transition has been visualized by electron microscopy (Dang et al. 2005). Phosphatidylcholine in the outer leaflet increases the cholesterol concentration required to induce PFO binding while phosphatidylethanolamine and phosphatidylserine in the inner leaflet of asymmetric vesicles stabilized the formation of a deeply inserted conformation that does not form pores, even though it contains transmembrane segments (Lin and London 2014). This conformation may represent an important intermediate stage in PFO pore formation. Cholesterol recognition, oligomerization, and the conformational changes involved in pore formation have been reviewed (Johnson and Heuck 2014), and the involvement of the D1 domain in structural transitions leading to pore formation has been studied (Kacprzyk-Stokowiec et al. 2014). Interaction of PFO with cholesterol is sufficient to initiate an irreversible sequence of coupled conformational changes that extend throughout the toxin molecule and induce pore formation (Heuck et al. 2007). Once this transmembrane beta-barrel protein is inserted, PFO assembles into pore-forming oligomers containing 30-50 PFO monomers. These form a pore of up to 300 Å, far exceeding the size of most other proteinaceous pores. Decreasing the length of the β-strands causes the pore to shrink (Lin et al. 2015). Site-directed mutagenesis data combined with binding studies performed with different sterols, and molecular modeling are beginning to shed light on the interaction with cholesterol (Savinov and Heuck 2017). Fine-tuning of the stability of beta-strands by Y181 in perfringolysin O directs the prepore to pore transition (Kulma et al. 2019)c. Cholesterol-specific binding motifs in perfringolysin O have been identified (Šakanović et al. 2024). Loading fluoroquinolones into Escherichia coli outer membrane vesicles provides an antibiotic delivery platform (Wu et al. 2024).
  Example: Perfringolysin O of Clostridium perfringens (P0C2E9) [Firmicutes]
  Substrates: molecule
  Protein: pfo (P0C2E9) - Perfringolysin O - Clostridium perfringens (strain 13 / Type A) - 1 TMS - Secreted
  Structures: 1M3I, 1M3J, 1PFO, 2BK1, 2BK2, 5DHL, 5DIM
  PMIDs: 1987025, 11792842, 2878682, 2888650, 8955365, 9182756
  Pfam: PF01289

1.C.12.1.2  Pore-forming Alveolysin of 501 aas and one N-terminal TMS.
  Example: Alveolysin of Bacillus alvei (P23564) [Gram-positive bacteria]
  Substrates: molecule
  Protein: alv (P23564) - Alveolysin - Paenibacillus alvei (Bacillus alvei) - 1 TMS - Secreted
  PMIDs: 2254290
  Pfam: PF01289

1.C.12.1.3  Cereolysin O (hemolysin I) (Ramarao and Sanchis 2013).
  Example: Hemolysin I of Bacillus cereus (Q93LA9) [Gram-positive bacteria]
  Substrates: molecule
  Protein: alo (Q815P0) - Perfringolysin O - Bacillus cereus - 1 TMS - Secreted
  PMIDs: 12721630
  Pfam: PF01289

1.C.12.1.4  Streptolysin O, SLO or SpyM3, (transports NAD-glycohydrolase into the host cell) (Meehl and Caparon, 2004). Injections into cells modulates cell metabolism which induces streptolysin synthesis and S. pyogenes growth (Baruch et al. 2014). This sulfhydryl-activated toxin causes cytolysis by forming pores in cholesterol containing host membranes. After binding to target membranes, the protein undergoes a major conformation change, leading to its insertion. The domino-like prepore-to-pore transition of Streptolysin O has been visualized (Ariyama 2022).
  Example: Streptolysin O of Streptococcus pyogenes (P0C0I3) [Gram-positive bacteria]
  Protein: slo (P0C0I3) - Streptolysin O - Streptococcus pyogenes serotype M1 - 1 TMS - Secreted
  PMIDs: 11296296, 16088826
  Pfam: PF01289

1.C.12.1.5  Pneumolysin (PLS or PLY) or Intermedilysin (ILY), the shortest members of the CDC family (Gonzalez et al., 2008). It exhibits a broad range of conductances (El-Rachkidy et al., 2008) and localizes to the cell wall of S. pneumoniae (Price and Camilli, 2009). Binding of ILY to human CD59 initiates a series of conformational changes within the toxin that result in the conversion of the soluble monomer into an oligomeric membrane-embedded pore complex. The assembly intermediates increase the sensitivity of the host cell to lysis by its complement membrane attack complex, apparently by blocking the hCD59-binding site for complement proteins C8α and C9 (LaChapelle et al., 2009). The herbal bioflavonoid, Apigenin, inhibits oligomerization of PLY and protects against pneumonia (Song et al. 2016). Pneumolysin alters lysosomal integrity in epithelial cells, but not in macrophages, inducing lysosomal membrane permeabilization and release of lysosomal content (Malet et al. 2016). A four-step mechanism of membrane attachment and pore formation has been proosed (van Pee et al. 2016). Pneumolysin is both necessary and sufficient to promote inflammation, increasing shedding and causing transmission to others (Zafar et al. 2017). The release of pneumococcal autolysin, which promotes cell lysis and the release of pneumolysin, is inhibited by treatment with azithromycin and erythromycin, but recombinant autolysin restores the release of pneumolysin (Domon et al. 2018). Pneumolyin exhibits direct cardiotoxic and immunosuppressive activities, as well as indirect pro-inflammatory/pro-thrombotic activities (Anderson et al. 2018). The transmembrane beta-hairpins of the PLY pore are stable only for oligomers, forming a curtain-like membrane-spanning beta-sheet, and its hydrophilic inner face draws water into the protein-lipid interface, forcing lipids to recede (Vögele et al. 2019). Formation of pre-pore complexes of pneumolysin is accompanied by a decrease in short-range order of lipid molecules throughout vesicle bilayers (Faraj et al. 2020). Although pneumolysin-induced inflammation drives person-to-person transmission from the nasopharynx, the primary reservoir for pneumococcus, it also contributes to high mortality rates, creating a bottleneck that hampers widespread bacterial dissemination, thus acting as a double-edged sword (Badgujar et al. 2020). Serotype 1 ST306, a widespread pneumococcal clone, harbours a non-hemolytic variant of pneumolysin (Ply-NH). Crystal structural analyses of Ply-NH led to the identification of Y150H and T172I as key substitutions responsible for loss of its pore-forming activity. A novel inter-molecular cation-pi interaction governs formation of the transmembrane beta-hairpins (TMH) in the pore state of Ply, which can be applied to other CDCs. H150 in Ply-NH disrupts this interaction, while I172 provides structural rigidity to domain-3 through hydrophobic interactions, inhibiting TMH formation. Loss of pore-forming activity enables improved cellular invasion and autophagy evasion, promoting an atypical intracellular lifestyle for pneumococcus, a finding that was corroborated in in vivo infection models. Attenuation of inflammatory responses and tissue damage promoted tolerance of Ply-NH-expressing pneumococcus in the lower respiratory tract. Adoption of this altered lifestyle may be necessary for ST306 due to its limited nasopharyngeal carriage with Ply-NH, aided partly by loss of its pore forming ability, facilitating a benign association of SPN in an alternative, intracellular host niche (Badgujar et al. 2020). Apigenin protects mice from pneumococcal pneumonia by inhibiting the cytolytic activity of pneumolysin (Song et al. 2016). PLY can disrupt plasma membrane integrity, deregulating cellular homeostasis. At lytic concentrations, PLY causes cell death, but at sub-lytic concentrations, PLY triggers host cell survival pathways that cooperate to reseal the damaged plasma membrane and restore cell homeostasis (Pereira et al. 2022). While PLY is generally considered a pivotal factor promoting S. pneumoniae colonization and survival, it is also a powerful trigger of the innate and adaptive host immune response against bacterial infection. The dichotomy of PLY as both a key bacterial virulence factor and a trigger for host immune modulation allows the toxin to display both "Yin" and "Yang" properties during infection, promoting disease by membrane perforation and activating inflammatory pathways, while also mitigating damage by triggering host cell repair and initiating anti-inflammatory responses. Due to its cytolytic activity and diverse immunomodulatory properties, PLY is integral to every stage of S. pneumoniae pathogenesis and may tip the balance towards either the pathogen or the host depending on the context of infection (Pereira et al. 2022). Pneumolysin drives pathogenicity through host extracellular vesicles released during infection (Parveen et al. 2024). The structural basis for the loss of function and its role in pneumococcal adaptation to an intracellular lifestyle has appeared (Badgujar et al. 2020).
  Example: Pneumolysin of Streptococcus pneumoniae (P0C2J9) [Gram-positive bacteria]
  Protein: ply (P0C2J9) - Pneumolysin - Streptococcus pneumoniae serotype 4 (strain ATCC BAA-334 / TIGR4) - Secreted
  PMIDs: 11463916
  Pfam: PF01289

1.C.12.1.6  Ivanolysin Gram-positive bacteria Ivanolysin of Listeria ivanovii (P31831)
  Substrates: molecule
  Protein: ilo (P31831) - Ivanolysin - Listeria ivanovii - 1 TMS - Secreted
  PMIDs: 1543752
  Pfam: PF01289

1.C.12.1.7  Listeriolysin O, Listeriolysin-O, LLO, Hly, HlyA, Lis of 507 aas and 1 N-terminal TMS (Viala et al., 2008). CFTR transiently increases phagosomal chloride concentrations after infection, potentiating pore formation and vacuole lysis. Thus, Listeria exploits mechanisms of cellular ion homeostasis to escape the phagosome (Radtke et al., 2011). LLO is an example of a large beta-barrel pore that exhibits plasticity, controlled by environmental cues like pH (Podobnik et al. 2015). Pore formation is a multistep process involving the sequential formation of arcs, slits, small rings and larger rings before formation of transmembrane pores (Mulvihill et al. 2015). LLO promotes nanoscale membrane reorganization (Sarangi et al. 2016). It alters lysosomal integrity in epithelial cells, but not in macrophages, inducing lysosomal membrane permeabilization and release of lysosomal content (Malet et al. 2016). LLO pore activity is active at acidic pH (<6), but not at neutral pH because pore-formation is controlled by rapid, irreversible denaturation of its structure at neutral pH at temperatures >30 degrees C. Denaturation is triggered at neutral pH by the premature unfolding of the domain 3 transmembrane beta-hairpins, structures that normally form the transmembrane beta-barrel. A triad of acidic residues within domain 3 functions as the pH sensor (Schuerch et al. 2005). Kisovec et al. 2017 have made a mutant variant with hemolytic activity that is pH-dependent. LLO does not form pores of regular shape or size, but rather forms membrane inserted arcs that propagate and damage lipid membranes as lineactants (Jiao et al. 2021). At low PFT concentrations, a regime of increased lipid diffusivity is attributed to lipid ejection events because of a preponderance of ring-like pore states (Ilangumaran Ponmalar et al. 2021). At higher protein concentrations in which membrane-inserted arc-like pores dominate, lipid ejection is less efficient and the ensuing crowding results in a lowering of lipid diffusion.
  Example: Listeriolysin O of Listeria monocytogenes (P13128) [Firmicutes]
  Substrates: molecule
  Protein: hly (P13128) - Listeriolysin O - Listeria monocytogenes serovar 1/2a (strain ATCC BAA-679 / EGD-e) - Secreted
  PMIDs: 2505236, 3126142, 1937753, 9541569, 11679669, 2824384, 1965218
  Pfam: PF01289

1.C.12.1.8  Suilysin (SLY, a hemolysin) of 497 aas is a pore-forming cholesterol-dependent cytolysin of S. suis and a true virulence factor (Tenenbaum et al. 2016). It plays a role during the development of S. suis meningitis in pigs and humans, and is a potential vaccine candidate. Amentoflavone, a natural biflavonoid compound isolated from Chinese herbs is a potent antagonist of suilysin (SLY)-mediated hemolysis without interfering with its expression. Amentoflavone effectively inhibited SLY oligomerization, which is critical for its pore-forming activity. Treatment with amentoflavone reduced S. suis-induced cytotoxicity in macrophages, and S. suis-infected mice that received amentoflavone exhibited lower mortality and bacterial burden (Shen et al. 2018).
  Example: Hemolysin of Streptococcus suis (O85102) [Gram-positive bacteria]
  Substrates: molecule
  Protein: O85102 - Hemolysin - Streptococcus suis - 1 TMS - Secreted
  PMIDs: 10564796
  Pfam: PF01289

1.C.12.1.9  The cholesterol-dependent pore-forming cytoslysin, Pyolysin of 534 aas with one N-terminal TMS. The pathology of Trueperella pyogenes and this pyolysin have been described and reviewed (Rzewuska et al. 2019). Liu et al. 2022 located and mutated two different highly conserved structural sites in the primary sequence of the protein that are critical for PLO structure and function.
  Example: Pyolysin of Arcanobacterium pyogenes (Trueperella pyogenes) (O31241) [Gram-positive bacteria]
  Substrates: molecule
  Protein: O31241 - PLO - Arcanobacterium pyogenes - 1 TMS - Secreted
  PMIDs: 9324258
  Pfam: PF01289

1.C.12.1.10  CDC family protein of 588 aas
  Example: CDC protein of Treponema medium
  Substrates: molecule
  Protein: S3JSS5 - Uncharacterized protein - Treponema medium ATCC 700293 - 1 TMS

1.C.12.1.11  CDC homologue of 511 aas
  Example: CDC protein of Deinococcus deserti
  Substrates: molecule
  Protein: C1CWG1 - Uncharacterized protein - Deinococcus deserti (strain VCD115 / DSM 17065 / LMG 22923)

1.C.12.1.12  Uncharacterized protein of 656 aas
  Example: UP of Streptomyces mobaraensis
  Protein: M3B575 - Uncharacterized protein - Streptomyces mobaraensis NBRC 13819 = DSM 40847 - 1 TMS

1.C.12.1.13  Intermedilysin of 532 aas and 1 N-terminal TMS, ILY or Ply. It binds to membranes containing the human protein CD59 but forms pores only if the membrane contains sufficient cholesterol (Heuck et al. 2007). CD59 is required for the specific coordination of intermedilysin (ILY) monomers and for triggering collapse of an oligomeric prepore. Movement of Domain 2 with respect to Domain 3 of ILY is essential for forming a late prepore intermediate that releases CD59, while the role of cholesterol may be limited to insertion of the TMSs (Boyd et al. 2016). The pore-forming regions are initially folded up on the surfaces of the soluble precursors. To create the transmembrane pores, these regions must extend and refold into membrane-inserted beta-barrels (Tilley and Saibil 2006). The intermedilysin cytolytic activity depends on heparan sulfates and the membrane composition (Drabavicius and Daelemans 2021).
  Example: Intermedilysin of Streptococcus intermedius
  Substrates: molecule
  Protein: Q9LCB8 - Intermedilysin - Streptococcus intermedius - 1 TMS
  Structures: 1S3R, 4BIK, 5IMT, 5IMW

1.C.12.1.14  Thiol-activated cytolysin of 500 aas and 1 N-terminal TMS. It is a sulfhydryl-activated toxin that causes cytolysis by forming pores in cholesterol containing host membranes. After binding to target membranes, the protein undergoes a major conformation change, leading to its insertion in the host membrane and formation of an oligomeric pore complex. Biomimetic nanosponges neutralize this cytolysin, protect the retina, preserve vision, and may provide an adjunct detoxification therapy for bacterial infections (LaGrow et al. 2017).
  Example: Cytotoxin of Enterococcus faecalis
  Substrates: molecule
  Protein: U6S4M9 - Thiol-activated cytolysin - Enterococcus faecalis VC1B-1 - 1 TMS - Secreted

1.C.12.1.15  Cholesterol-dependent cytolysin or thiol-activated cytolysin of 532 aas (Pleckaityte 2019).
  Example: CDC or TAC of Gemella bergeri
  Substrates: molecule
  Protein: U2Q6K4 - Thiol-activated cytolysin - Gemella bergeri ATCC 700627 - Secreted

1.C.12.1.16  Vaginolysin (VLY) of 516 aas and 1 N-terminal TMS. It plays a role in bacterial vaginosis (BV), a vaginal anaerobic dysbiosis that affects women of reproductive age worldwide. BV is microbiologically characterized by the depletion of vaginal lactobacilli and the overgrowth of anaerobic bacterial species. Gardnerella spp. have a pivotal role among BV-associated bacteria in the initiation and development of BV (Pleckaityte 2019). Inerolysin (INY) (TC# 1.C.12.1.17)-induced damage of artificial membranes is directly dependent on the cholesterol concentration in the bilayer, whereas VLY-induced damage occurs only with high levels of membrane cholesterol (>40 mol%) (Ragaliauskas et al. 2019). VLY primarily forms membrane-embedded complete rings in the synthetic bilayer, whereas INY forms arciform structures with smaller pore sizes. VLY activity is high at elevated pH, which is characteristic of BV, whereas INY activity is high at more acidic pH, which is characteristic of a healthy vagina (Pleckaityte 2019).
  Example: Vaginolysin of Gardnerella vaginalis
  Substrates: molecule
  Protein: ACD39461.1 - vaginolysin - Gardnerella vaginalis - 1 TMS

1.C.12.1.17  Inerolysin (INY) or cholesterol-dependent cytolysin of 519 aas and one N-terminal TMS. Lactobacillus iners is a prevalent constituent of healthy vaginal microbiota, but it produces this cytotoxin (Pleckaityte 2019). INY-induced damage of artificial membranes is directly dependent on the cholesterol concentration in the bilayer, whereas VLY (TC# 1.C.12.1.16)-induced damage occurs only with high levels of membrane cholesterol (>40 mol%) (Ragaliauskas et al. 2019). VLY primarily forms membrane-embedded complete rings in the synthetic bilayer, whereas INY forms arciform structures with smaller pore sizes. VLY activity is high at elevated pH, which is characteristic of BV, whereas INY activity is high at more acidic pH, which is specific for a healthy vagina (Pleckaityte 2019).
  Example: INY of Lactobacillus iners
  Substrates: molecule
  Protein: WP_164824858.1 - cholesterol-dependent cytolysin inerolysin - Lactobacillus iners - 1 TMS

1.C.12.2.1  FlavomodulinBacteriaFlavomodulin of Flavobacterium psychrophilum (A6GVU3)
  Substrates: molecule
  Protein: A6GVU3 - Flavomodulin aka fmo - Flavobacterium psychrophilum (strain JIP02/86 / ATCC 49511) GN=fmo PE=4 SV=1 - Vacuole membrane / Multi-pass membrane protein
  PMIDs: 17592475
  Pfam: PF01289

1.C.12.2.2  Uncharacterized protein of 373 aas
  Example: UP of Prevotella micans
  Protein: H1Q242 - Putative uncharacterized protein - Prevotella micans F0438

1.C.12.2.3  Tetanolysin O of 369 aas. A three dimensional model of the toxin is availalbe (Skariyachan et al. 2012).
  Example: Tetanolysin O of Capnocytophaga canimorsus
  Substrates: molecule
  Protein: F9YPV7 - Tetanolysin O - Capnocytophaga canimorsus (strain 5)

1.C.12.2.4  CDC homologue of 489 aas
  Example: CDC homologue of Chryseobacterium indologenes
  Substrates: molecule
  Protein: W4T7H8 - Uncharacterized protein - Chryseobacterium indologenes NBRC 14944

1.C.12.3.1  Hypothetical Protein, HPBacteriaHP of Nostoc sp. PCC7120 (Q8YX86)
  Protein: Q8YX86 - Alr1329 - Anabaena sp. (strain PCC 7120) - 1 TMS - Vacuole membrane / Multi-pass membrane protein
  PMIDs: 11759840

1.C.12.3.2  Cytolysin, a secreted calcineurin-like phosphatase of 361 aas
  Example: Cytolysin of Mesorhizobium loti
  Substrates: molecule
  Protein: W9E360 - Cytolysin, a secreted calcineurin-like phosphatase - Mesorhizobium loti R7A

1.C.12.3.3  Cytolysin, a secreted calcineurin-like phosphatase of 458 aas
  Example: Cytolysin of Candidatus Liberibacter americanus
  Substrates: molecule
  Protein: U6B8P7 - Cytolysin, a secreted calcineurin-like phosphatase - Candidatus Liberibacter americanus str. Sao Paulo - 1 TMS